MID1IP1
Type: protein
Organism: Homo sapiens
Identifier: Q9NPA3
Protein name: Mid1-interacting protein 1

Curated causal relations that act on it:
THRSP (Thyroid hormone-inducible hepatic protein) down-regulates the activity of MID1IP1 by binding.
  Evidence (PMID 20952657; Cricetulus griseus, CHO-K1 cell): In the current study, we have determined the crystal structure of mouse S14 to 2.65-Å resolution. The structure of S14 reveals a helical protein arranged as a symmetric dimer. Cultured cell experiments indicate that S14 can form heterodimers with MIG12, suggesting a mechanism through which S14 could modulate ACC activity and subsequently rates of fatty acid synthesis via heterodimer formation with MIG12.In the current study, we have shown that regulating the levels of S14∶MIG12 heterodimers regulates the ability of MIG12 to activate ACC. Increasing S14∶MIG12 heterodimers by the overexpression of S14 resulted in decreased ACC activity and polymerization, whereas decreasing S14∶MIG12 heterodimers by knockdown of S14 increased ACC activity and polymerization.